Organisms with evidence: Solanum lycopersicum, Hordeum vulgare, Solanum tuberosum
Source: PlantCyc 17.0

Steps:
1. cis-abscisic alcohol + a reduced [NADPH-hemoprotein reductase] + dioxygen => (+)-cis-abscisic aldehyde + an oxidized [NADPH-hemoprotein reductase] + H2O
   no enzyme is linked to this step in the database
   follows step 2
2. (+)-cis-abscisic aldehyde + a reduced two electron carrier => cis-abscisic alcohol + an oxidized electron carrier (EC 1.1.1)
   no enzyme is linked to this step in the database
3. cis-abscisic alcohol => trans-abscisic alcohol (EC 5.2.1)
   no enzyme is linked to this step in the database
4. trans-abscisic alcohol + a reduced [NADPH-hemoprotein reductase] + dioxygen => (+)-trans-abscisic aldehyde + an oxidized [NADPH-hemoprotein reductase] + H2O
   no enzyme is linked to this step in the database
5. (+)-trans-abscisic aldehyde + dioxygen + a reduced [NADPH-hemoprotein reductase] => 2-trans-abscisate + H2O + an oxidized [NADPH-hemoprotein reductase] + H+
   no enzyme is linked to this step in the database
6. (+)-cis-abscisic aldehyde + a reduced [NADPH-hemoprotein reductase] + dioxygen => 2-cis-abscisate + an oxidized [NADPH-hemoprotein reductase] + H2O + H+
   no enzyme is linked to this step in the database
   follows step 1

Pathway name: abscisic acid biosynthesis shunt

Identifier: PWY4FS-17
Pathway class: Abscisic Acid Biosynthesis
Expected taxonomic range: Viridiplantae
References: PMID 16668451

Summary:
An abscisic acid (ABA) biosynthesis shunt was proposed from radio tracer experiments conducted in wild type tomato leaves and in ABA-aldehyde oxidation mutants [PMID 16668451]. In this ABA shunt pathway, instead of forming ABA directly from ABA-aldehyde by an ABA-aldehyde oxidase, ABA-aldehyde is first reduced to ABA-alcohol. ABA-alcohol is subsequently oxidized to ABA. The formation of ABA from ABA-alcohol was shown inhibited by CO and thus indicated the involvement of a P450 monooxygenase [PMID 16668451]. This is a minor ABA synthesis route and was also found in potato and barley. It may play an important role in ABA-deficient mutants which are impaired in the major ABA synthesis pathway.
